Diseases of cellular response to stress

Organism: Homo sapiens
Source: Reactome R-HSA-9675132

Part of: Disease
Sub-pathways:
- Diseases of Cellular Senescence

Cells are subject to external and internal stressors, such as foreign molecules that perturb metabolic or signaling processes, cellular respiration-generated reactive oxygen species that can cause DNA damage, oxygen and nutrient deprivation, and changes in temperature or pH. The ability of cells and tissues to respond to stress is essential to the maintenance of tissue homeostasis (Kultz 2005) and dysregulation of cellular response to stress is involved in disease.
So far, we have captured diseases of cellular senescence.
Impaired cellular senescence contributes to malignant transformation and cancer development by enabling continuous proliferation of damaged cells. On the other hand, presence of an excessive number of senescent cells that are not cleared by the immune system promotes tissue inflammation and creates a microenvironment suitable for growth of neighboring malignant cells. In addition to cancer, senescence is also involved in other age-related diseases such as atherosclerosis, osteoarthritis, chronic obstructive lung disease, and diabetes (Childs et al. 2015, He and Sharpless 2017, Hamsanathan et al. 2019, Faget et al. 2019, Gorgoulis et al. 2019, Rhinn et al. 2019). Senotherapy is a new field of pharmacology that aims to therapeutically target senescence to improve healthy aging and age-related diseases (Schmitt 2017, Gorgoulis et al. 2019).
Evidence (PubMed): 26646499, 28575665, 30965013, 28389776, 15709958, 31675495, 31575608, 31235879

Members (sub-pathways included) (3): CDK4, CDK6, CDKN2A